Pathway figure: Schematic model of LRP16 function as a signaling molecule in the genotoxicity-initiated NFKB signaling pathway
Paper: Blockade of the LRP16-PKR-NF-κB signaling axis sensitizes colorectal carcinoma cells to DNA-damaging cytotoxic therapy. Xiaolei Li, et al. eLife. 2017;6:e27301. PMC5562444, Figure 8
Text mining of the figure suggests these Homo sapiens genes: ATM, MACROD1, CHUK, IKBKG, IKBKB, EIF2AK2, TIPARP, PIAS4, JTB

Caption: A model summarizing the role of the LRP16/PKR/NF-κB core signaling axis in reducing the sensitivity of colon cancer cells to DNA-damaging therapies, and the synergistic effects of MRS2578 and etoposide in suppressing CRC.DOI: http://dx.doi.org/10.7554/eLife.27301.025
